Pathway: glycogen biosynthesis
Organism: Francisella tularensis subsp. tularensis (strain FSC 198)

Class: Glycan biosynthesis

Member: Glycogen synthase, gene glgA (FTF0416), UniProt Q14J34, EC 2.4.1.21
  [(1->4)-alpha-D-glucosyl](n) + ADP-alpha-D-glucose = [(1->4)-alpha-D-glucosyl](n+1) + ADP + H(+) [RHEA:18189]
  Function: Synthesizes alpha-1,4-glucan chains using ADP-glucose.
  Evidence for the pathway: by sequence model
Member: 1,4-alpha-glucan branching enzyme GlgB, gene glgB (FTF0413c), UniProt Q14J36, EC 2.4.1.18
  Transfers a segment of a (1->4)-alpha-D-glucan chain to a primary hydroxy group in a similar glucan chain.
  Function: Catalyzes the formation of the alpha-1,6-glucosidic linkages in glycogen by scission of a 1,4-alpha-linked oligosaccharide from growing alpha-1,4-glucan chains and the subsequent attachment of the oligosaccharide to the alpha-1,6 position.
  Evidence for the pathway: by sequence model
